One subsystem of Curated model of A. baumannii AB5075 (BioModels MODEL2406250009), a genome-scale metabolic model of Acinetobacter baumannii AB5075: 17 reactions and 40 genes.
The model assigns no subsystems; reactions are grouped by the KEGG pathway of their KEGG reaction, so a group may be only a fragment of its pathway.

1. 4-aminobutyrate transaminase, EC 2.6.1.19
   4-Aminobutanoate + 2-Oxoglutarate → L-Glutamate + Succinic semialdehyde  (cytosol)
   Genes: ABUW_0203 or ABUW_1782

2. Succinate-semialdehyde dehydrogenase (NAD), EC 1.2.1.24, 1.2.1.16
   H2O + NAD+ + Succinic semialdehyde → 2 H+ + NADH + Succinate  (cytosol)
   Genes: ABUW_3073 or ABUW_1111 or ABUW_3308

3. Succinyl-CoA:acetate CoA transferase, EC 2.8.3.18
   Acetate + Succinyl-CoA ⇌ Acetyl-CoA + Succinate  (cytosol)
   Genes: ABUW_0255

4. Acetyl-CoA C-acetyltransferase, EC 2.3.1.9
   2 Acetyl-CoA ⇌ Acetoacetyl-CoA + CoA  (cytosol)
   Genes: ABUW_1872 or ABUW_0647 or ABUW_0638 or ABUW_1674 or ABUW_3573

5. 3-hydroxyacyl-CoA dehydrogenase (acetoacetyl-CoA), EC 1.1.1.35
   Acetoacetyl-CoA + H+ + NADH ⇌ (S)-3-Hydroxybutanoyl-CoA + NAD+  (cytosol)
   Genes: ABUW_2623

6. 3-hydroxyacyl-CoA dehydratase (3-hydroxybutanoyl-CoA), EC 4.2.1.55, 4.2.1.150, 4.2.1.17
   (S)-3-Hydroxybutanoyl-CoA ⇌ Crotonoyl-CoA + H2O  (cytosol)
   Genes: ABUW_3572 or ABUW_0488 or ABUW_3307 or ABUW_3779

7. Acyl-CoA dehydrogenase (butanoyl-CoA), EC 1.3.99.2, 1.3.1.44, 1.3.1.9
   Crotonoyl-CoA + H+ + NADH → Butanoyl-CoA + NAD+  (cytosol)
   Genes: ABUW_2467 or ABUW_0434 or ABUW_2386 or ABUW_3487

8. Acyl-CoA dehydrogenase (butanoyl-CoA), EC 1.3.99.3, 1.3.3.6, 1.3.8.1, 1.3.8.7, 1.3.99.-
   Butanoyl-CoA + FAD ⇌ Crotonoyl-CoA + FADH2  (cytosol)
   Genes: ABUW_2467 or ABUW_2194 or ABUW_1227 or ABUW_0606 or ABUW_2193 or ABUW_2460 or ABUW_3780

9. 3-hydroxyacyl-CoA dehydrogenase (acetoacetyl-CoA), EC 1.1.1.35
   (S)-3-Hydroxybutanoyl-CoA + NAD+ → Acetoacetyl-CoA + H+ + NADH  (cytosol)
   Genes: ABUW_1572 or ABUW_0681 or ABUW_3572

10. 3-ketoacyl-CoA thiolase, EC 2.3.1.9
   Acetoacetyl-CoA + CoA → 2 Acetyl-CoA  (cytosol)
   Genes: ABUW_1674 or ABUW_0647 or ABUW_3573

11. Succinate-semialdehyde dehydrogenase (NADP), EC 1.2.1.79, 1.2.1.16
   H2O + NADP+ + Succinic semialdehyde → 2 H+ + NADPH + Succinate  (cytosol)
   Genes: ABUW_2787 or ABUW_1933 or ABUW_1111 or ABUW_2492 or ABUW_3073

12. Succinyl-coA reductase (NADPH), EC 1.2.1.76
   H+ + NADPH + Succinyl-CoA ⇌ CoA + NADP+ + Succinic semialdehyde  (cytosol)
   Genes: ABUW_2492

13. Acetoin dehydrogenase, EC 1.1.1.303
   NAD+ + R Acetoin → H+ + NADH + Diacetyl  (cytosol)
   Genes: ABUW_2127

14. Alcohol dehydrogenase (butanol), EC 1.1.1.-
   NAD+ + Butanol ⇌ Butanal + H+ + NADH  (cytosol)
   Genes: ABUW_1624 or ABUW_1684

15. Malate decarboxylating oxidoreductase (decarboxylating), EC 1.1.1.83
   D-Malate + NAD+ → CO2 + NADH + Pyruvate  (cytosol)
   Genes: ABUW_3077

16. Acetolactate synthase, EC 2.2.1.6
   H+ + 2 Pyruvate → (S)-2-Acetolactate + CO2  (cytosol)
   Genes: ABUW_3357 or ABUW_2941 or (ABUW_3356 and ABUW_3357)

17. 3-oxoacid CoA-transferase (Succinyl-CoA: acetoacetate), EC 2.8.3.5
   Acetoacetate + Succinyl-CoA → Acetoacetyl-CoA + Succinate  (cytosol)
   Genes: ABUW_2097 or (ABUW_2096 and ABUW_2097)

Genes: ABUW_0203, ABUW_1782, ABUW_1872, ABUW_0647, ABUW_0638, ABUW_1674, ABUW_3573, ABUW_3357, ABUW_2941, ABUW_3356, ABUW_2467, ABUW_0434, ABUW_2386, ABUW_3487, ABUW_2194, ABUW_1227, ABUW_0606, ABUW_2193, ABUW_2460, ABUW_3780, ABUW_2127, ABUW_1624, ABUW_1684, ABUW_3572, ABUW_0488, ABUW_3307, ABUW_3779, ABUW_2623, ABUW_1572, ABUW_0681, ABUW_3077, ABUW_2097, ABUW_2096, ABUW_3073, ABUW_1111, ABUW_3308, ABUW_2787, ABUW_1933, ABUW_2492, ABUW_0255

Subsystem: Butanoate metabolism